PIN-like domain superfamily
Organism: Homo sapiens
Source: HGNC, mainclass

Members (9):
1. ASTE1, DIS3, FAM120A, FAM120B, FAM120C, FCF1, SMG6, SWT1, UTP23